# Peptidyl-prolyl cis-trans isomerase FKBP35 (gene FKBP35, UniProt Q8I4V8, HMDBP14095); also called PfFKBP35

Organism: Plasmodium falciparum 3D7
EC: 5.2.1.8
Specific function: Has peptidylprolyl isomerase (PPIase) and co-chaperone activities (PubMed:15664653, PubMed:15850699). Assists protein folding by catalyzing the peptidyl conversion of cis and trans rotamers of the prolyl amide bond of protein substrates (PubMed:15664653, PubMed:15850699, PubMed:23974147). Inhibits calcineurin phosphatase activity in vitro (PubMed:15850699, PubMed:17289400, PubMed:23974147). Plays an essential role in merozoite egress from host erythrocytes (PubMed:15664653, PubMed:23974147).
Domains: FKBP_C (PF00254), TPR_8 (PF13181)

## Associated metabolites
Prolyl

## Gene Ontology
Biological process: protein folding; protein peptidyl-prolyl isomerization; chaperone-mediated protein folding; negative regulation of phosphoprotein phosphatase activity
Cellular component: cytoplasm; nucleus
Molecular function: protein dimerization activity; peptidyl-prolyl cis-trans isomerase activity; FK506 binding

## References
PMID 12368864, PMID 15664653, PMID 15850699, PMID 17289400, PMID 18465874, PMID 17876830, PMID 19691130, PMID 23974147, PMID 26057671